Possible Homo sapiens genes, matched automatically to the figure's text: NR5A1, OGT, SP1, GFPT1

Caption: Proposed mechanism for glutamine (GLN)-mediated induction of heat shock protein 70 (HSP70). GLN is metabolized via the hexosamine biosynthetic pathway (HBP) to UDP-N-acetylglucosamine (GlcNAc). Key enzymes in hexosamine pathway are glutamine fructose-6-amidotransferase (GFAT), polypeptide-O-β-acetylglucosaminyltransferase (OGT), and O-N-acetylglucosaminidase (O-GlcNAcase). Glucosamine can enter pathway distal to the GFAT enzyme. The inhibitors utilized to inhibit GFAT [6-diazo-5-oxonorleucine (DON)], OGT [alloxan and targeted small interfering (si)RNA], and O-GlcNAcase [O-(2-acetamido-2-deoxy-D-glucopyranosylidene)-amino-N-phenylcarbamate (PUGNAc)] are shown. HSF-1, heat shock factor 1.
Paper: Glutamine enhances heat shock protein 70 expression via increased hexosamine biosynthetic pathway activity. Christine R. Hamiel, et al. Am J Physiol Cell Physiol. 2009 Dec;297(6):C1509-C1519. PMC2793053, F1
Pathway figure: Proposed mechanism for glutamine (GLN)-mediated induction of heat shock protein 70 (HSP70)
